# ESR1 (estrogen receptor 1)

Organism: Homo sapiens
Source: HTRIdb
Content: experimentally verified transcription factor binding to human genes, grouped by technique and paper

Chromatin Immunoprecipitation coupled with deep sequencing, PMID 21878914 (736):
A4GALT, ABCC1, ABLIM3, ACAD11, ACOT4, ACOX3, ACP6, ACSL1, ACSL3, ACTL8, ADAR, ADCY6, ADGRD1, AFAP1L2, AGO2, AGR3, AHRR, AKAP1, AKAP5, AKNA, AKTIP, ALDH3B2, AMOTL2, AMPD2, AMZ1,
ANGPTL4, ANK3, ANKH, ANKRD13B, ANKRD16, ANKRD17, ANKRD2, ANKS1A, ANXA3, AOPEP, AP1B1, AP1G1, APP, APPL2, AREG, ARFGAP3, ARHGAP12, ARHGAP35, ARHGEF3, ARHGEF37, ARHGEF5, ARMH3, ARNT, ARSD, ARSG,
ASCC1, ASPNAT, ASPSCR1, ATOSA, ATP1B1, ATP2A3, ATP6V1C2, ATP9A, ATRIP, ATXN7L2, BACE1, BARX1, BASP1, BBS4, BCAR3, BCL2L1, BCL9L, BDKRB1, BIK, BIRC3, BLVRB, BMAL1, BMF, BPGM, BPTF,
BRD1, BRI3BP, BTG1, C1QTNF6, C5AR2, CA12, CABLES1, CALCR, CAMK1D, CAPN5, CARD10, CAST, CBFA2T2, CBFA2T3, CBLB, CBX4, CBX8, CCDC6, CCDC83, CCDC92, CCM2L, CD55, CDC42EP1, CDC42EP4, CDH11,
CDH26, CDH3, CDK6, CDKN1B, CDYL, CEACAM6, CEMIP2, CENPS, CERK, CFAP206, CGN, CHCHD6, CHST15, CIRBP, CISH, CLDN5, CLIP2, CLMB, CLMP, CLN8, CLSTN2, CLU, CMTM7, CNOT11, COBL,
COBLL1, COL18A1, COL4A2, COL5A1, COQ2, CORO2A, COXFA4L3, CPE, CPNE4, CRACDL, CRADD, CRIM1, CRISPLD2, CRKL, CRY1, CRYBB2, CSK, CSTA, CTR9, CTSV, CUEDC1, CYFIP1, CYP24A1, CYP27B1, CYP4F11,
DDX10, DEGS2, DEPDC1B, DEPTOR, DET1, DGKD, DHCR7, DHRS4-AS1, DHX34, DHX37, DIO3, DLL1, DNAJB1, DNAJC12, DNM3, DOK7, DOP1B, DSP, DTL, DUS2, DUSP10, DUSP11, DYNLT3, E2F1, E2F2,
EDN1, EDN2, EEF1E1, EEF2K, EEIG1, EFHD1, EFNA1, EIF4B, ELF3, EMILIN3, ENC1, ENTREP1, EPAS1, EPB41L2, EPHA4, EPHB3, EPN3, EPPK1, EPS15L1, EPS8, ERCC6L2-AS1, ERMP1, ESRP1, ESYT2, EXT1,
FADS2, FAM110B, FAM114A1, FAM117A, FAM120B, FAM222A, FAM86C1P, FBXO8, FCHO1, FCHO2, FCRLB, FKBP4, FNBP1, FOXA1, FOXA3, FOXC1, FOXN3, FOXQ1, FTO, FUBP3, FUT4, FUT8, FXYD6, FZD5, FZD7,
GAB2, GABBR2, GADD45G, GALNT12, GAPVD1, GAREM1, GASK1B, GATA3, GATA6, GBE1, GBF1, GINS3, GNB1L, GNPTAB, GOLPH3, GPC4, GPNMB, GPR137B, GPR160, GPR68, GRB14, GRB7, GRTP1, GSR, GTPBP3,
GYG2, HADHA, HAUS7, HDAC11, HEBP2, HERC3, HES1, HEY1, HHAT, HIP1, HIPK1, HK2, HMCN1, HMG20A, HMGN4, HOMEZ, HOXC10, HOXC11, HOXC13, HOXC4, HOXC9, HPS3, HSPB8, HSPG2, ICAM3,
ID1, ID2, IL13RA1, IL1R1, IL32, IMPA1, INAVA, INPP5A, IRF2, IRF2BPL, IRF8, ISG20, ITGB4, KAZN, KCNF1, KCNJ3, KCNK1, KCNK15, KCNK5, KCTD21, KDM4A, KDM5B, KDM6A, KHNYN, KIAA0319L,
KIAA1549, KIFBP, KIT, KITLG, KLC1, KRT13, KRT19, KYNU, LAMA5, LAMC1, LAMP2, LDLRAD4, LETM1, LETMD1, LHFPL2, LHX4, LIMK2, LINC01089, LIPH, LMBR1, LMTK3, LRBA, LRP11, LRSAM1, LTBP1,
LY6H, LYN, LYSMD3, MAB21L4, MAFB, MAL2, MALAT1, MALL, MANEAL, MAP2, MAP3K5, MAP4K3, MAP4K4, MAPK10, MAPK14, MARCKS, MARK2, MATN2, MBOAT1, MCM5, MCRIP2, MED29, MEGF9, MICAL2, MISP,
MKNK2, MKRN1, MORF4, MPI, MPST, MRPL14, MRPL4, MRPS23, MSX2, MTARC1, MTFP1, MTUS1, MX1, MYBL1, MYBL2, MYD88, MYLIP, MYO18A, MYO1B, MYO1E, MYO5B, MYO5C, N4BP3, NAB2, NADSYN1,
NANOS3, NBEA, NBL1, NCBP3, NCOA2, NCOA3, NDRG4, NECTIN4, NEDD9, NET1, NFKBIZ, NHERF1, NIPSNAP2, NPNT, NRARP, NRBP1, NRP1, NRROS, NTN4, NUFIP1, NXT1, OAT, OCA2, OLFML3, OSBPL2,
OSGIN1, OSR2, P2RY2, P3H4, PACSIN2, PADI3, PAFAH1B1, PAK2, PALLD, PALS1, PAM, PAQR8, PARN, PARP4, PARP9, PCDH10, PCDHA1, PCED1B, PCMTD2, PCSK2, PCTP, PDCD6P1, PDLIM1, PDLIM5, PDPK1,
PELP1, PGLYRP2, PHACTR2, PHF2, PHLPP1, PICALM, PIGP, PIK3C2B, PIK3R1, PIM1, PINX1, PISD, PITX1, PITX3, PKMYT1, PKP1, PKP4, PLAC1, PLAC8, PLEC, PLEKHA2, PLEKHA7, PLIN2, PLK2, PLPP3,
PLS1, PLXDC2, PMP22, PMPCA, PODXL2, PPARG, PPIC, PPIF, PPL, PPP1R3C, PPRC1, PRDM4, PRICKLE1, PRKAR2B, PRKCH, PRKCI, PROP1, PRR5, PSCA, PSD3, PSMG3-AS1, PTDSS2, PTP4A2, PTPN3, PTPN4,
PTPRF, PTPRJ, PTPRT, PUDP, PUSL1, PXDN, PXN, PXYLP1, QNG1, RAB11A, RAB11FIP4, RAB17, RAB31, RAB4A, RAB5B, RABGAP1, RAD54L2, RAI2, RALB, RANBP9, RAP1GAP2, RAPGEF1, RAPGEFL1, RARG, RASSF3,
RBL2, RBM5, RBP7, RCL1, REEP5, RET, RGL1, RHBDF2, RHOD, RHOF, RIBC2, RIN2, RIOK1, RIPK1, RIPK4, RLN2, RMND5A, RND3, RNF14, RNF144B, RNF19A, ROBO1, RPL38, RRAGD, RRP1,
RUBCNL, RUSC2, S100A10, SAMD4A, SAP130, SASH1, SAT1, SCD, SCHIP1, SCNN1B, SCRN1, SDK1, SEC11A, SEC24B, SEMA3B, SEMA3C, SEMA3F, SEPHS2, SERPINA3, SERPINB1, SERPINF1, SETBP1, SFXN4, SGMS1, SGPL1,
SH2B3, SH3BGR, SH3BP4, SHH, SHROOM2, SHTN1, SIAH2, SIDT1, SIGLEC15, SINHCAF, SLAMF9, SLC11A2, SLC12A5, SLC12A8, SLC16A14, SLC16A2, SLC19A1, SLC19A2, SLC1A5, SLC22A4, SLC25A19, SLC25A24, SLC25A45, SLC27A4, SLC29A1,
SLC2A1, SLC2A10, SLC31A2, SLC35D2, SLC35E1, SLC3A2, SLC47A1, SLC9A2, SLCO4A1, SLCO5A1, SLIT2, SLX4IP, SMAD3, SMG7, SMS, SMTNL2, SMYD3, SNAI1, SNAI2, SNAP29, SNN, SNX30, SOCS2, SPAG1, SPATA7,
SPIRE1, SPOP, SPP2, SPPL2A, SPRY1, SRGAP1, SRI, SRM, SRPK2, SRPRB, SSBP3, SSH1, ST3GAL5, ST8SIA4, STAT1, STAT4, STPG1, STX11, STXBP5, SUCLG2, SULT2B1, SUMF1, SUSD1, SUSD6, SYBU,
SYNGR1, SYT12, TAB2, TAFAZZIN, TAMALIN, TANC2, TANK, TBC1D9, TCAF1, TCF7L1, TEAD3, TENT5B, TESK2, TFAP2A, TFAP4, TGFB2, TGFBI, TGM2, TH, THSD1, TIFA, TIMP2, TIPARP, TIPIN, TLE1,
TMEM120B, TMEM164, TMEM64, TMEM65, TMPRSS3, TMTC2, TNFAIP8, TNPO3, TNS3, TOB1, TOM1, TOR1AIP1, TOX2, TP53BP2, TP53INP1, TPK1, TPM4, TRAFD1, TRAM2, TREX2, TRIM24, TRIM25, TRIM37, TRRAP, TSC22D3,
TSPYL4, TTC16, TTLL11, TUBA3D, TUFT1, TUSC3, TXNRD1, UBE2H, UBE4B, UBP1, UBR1, UBTD1, UBTD2, UPK1A, USP3, USP31, USP32, USP40, UVRAG, VAV2, VGLL4, VMP1, VPS9D1, VTCN1, VXN,
WASHC5, WDR20, WDR43, WDR81, WDR89, WEE1, WIPI1, WNT7B, WRAP73, WSB2, WWC3, YPEL2, YPEL5, YRDC, YWHAZ, ZBTB4, ZBTB43, ZC3H12A, ZC3H7A, ZC3HAV1, ZCCHC8, ZDHHC23, ZDHHC7, ZFAND3, ZHX2,
ZKSCAN1, ZMYND19, ZMYND8, ZNF146, ZNF239, ZNF281, ZNF367, ZNF436, ZNF485, ZNF516, ZNRF3

Chromatin Immunoprecipitation coupled with microarray, PMID 18414489 (511):
NR4A3, FKBP8, CDK11B, DNPEP, RERG, TRUB2, HBQ1, PAX8, P2RX2, PTPRN, USF2, FAM107B, ITIH5, SOX9, PIP4K2A, BAG1, CAV2, OSTF1, PLXNA3, DSCC1, MPHOSPH9, MYOZ1, FARP1, PRLR, SNX24,
HNRNPH2, LAPTM4A, SEC62, KRT8, MCMDC2, GRB10, SPATA6L, BNIP3, CARHSP1, CPSF1, HMGN1, C1QBP, MREG, AP1AR, RAP1A, NECAB1, MYOF, ADORA1, SIVA1, POC1B, TSKU, HOXC6, BZW1, ZC2HC1A, RHOBTB1,
ENO1, FAF2, INPP5F, HAT1, NAA40, ZNF276, COL5A2, ADCY3, BCL2L11, NPRL3, CENPN, NFIB, DCTPP1, INSIG1, TTC33, AQP7, RASSF8, IFT122, P2RY6, RNF32, ELOVL5, EIF2S1, STK11, LY6E, YPEL3,
KRT6B, TOPORS, MIDEAS, HSPD1, HEATR1, SOX3, AXIN1, RAD51C, EP400, ARPC5L, CXCL14, CACNA1C, REEP1, RABEP1, SVIL, PABPN1, POLE, PREX1, ITGA2, RRN3, OPA1, G6PD, MCM3AP-AS1, ZNF750, AMZ2,
RUNX1, ABCC5, CCN5, IDS, MORF4L2, ARHGEF10L, CDT1, PSMG1, RPS6KB1, RARA, KCNK6, CHEK2, SYTL4, EHF, FOSL2, ABCF1, ZNF256, KDSR, RAP1GAP, TMPRSS2, ZNF462, BRIP1, ST3GAL1, MEPCE, LAMA3,
XRCC2, THOC5, PRKAG2, MYC, EFEMP1, GPS1, PRR11, PIP4P2, RGS22, PRKCD, HDDC2, PHF20, ABCG1, STC2, HSPA5, SLC38A1, MYO10, NRDC, NASP, PTRH2, RBM8A, UGCG, CHRNB3, SSBP4, CDK1,
WWP1, HCFC1, HIF1A, KPNB1, MCM7, RFC3, H1-4, NUP210, ARL3, LMOD1, ATG2B, HSPA4, PRMT5, EXD2, DCUN1D2, SH3BP5, SYTL2, HIGD1A, ATAD2, URGCP, LRATD1, TPRKB, MKNK1, RPP30, PLEKHO1,
CCT2, SLC22A5, LMCD1, TFF3, DRP2, FAM174C, CDC6, OSBPL10, U2AF1, ZNF571, SGK1, BCAS1, PMAIP1, PLEK2, MTHFD1, AARS1, HSPE1, PTPRG, NUP88, PNPT1, SPN, BMP4, NFIA, DCP1B, SLC38A2,
POLD2, SRGAP3, KLF10, DPM2, KIF22, RHEB, CD58, SEPTIN9, ZNF217, CEP55, MPDZ, RPUSD1, RCAN1, ECE1, OTUD6B, NRIP1, SOD1, CRHR1, NFATC3, HMGB1, FAXDC2, NSUN5, RAMP3, ARMCX3, SOCS3,
ASB13, TASOR2, FTH1, CTBP1-DT, ARMCX6, PRR3, DPY19L2P2, GNB1, CENPH, ZNF134, GEM, POLG, ESR2, MINDY1, BCL2, CEP72, DHRS2, INHBA, GTF2H4, GRHL2, PHLDA2, CYP1B1, PITPNM2, ALPL, CAV1,
ULK3, NOL10, PFKP, PDZK1, EGLN2, CRYAA, GALNT4, ZNF438, UIMC1, HIPK2, MED13L, CERCAM, PTPRS, CHPF, C19orf33, PSMD8, FOXP1, KCTD3, GNG7, CELSR2, UNG, NME4, ARMC6, SLC9A3, ANXA9,
SLC26A3, SACS, MECP2, IGF1R, IER3, ERH, AURKAIP1, COX6C, CD2, ACKR3, SLC67A1-AS, UBE2T, ZBTB21, CTNND2, RAD23B, CCND1, LCN2, PUF60, RCC2, THSD4, ITPK1, SLC25A6, ADRB1, BUB1, OPRM1,
BRWD1, CTCF, ADA, GMPPA, ULK1, CTBP1, COQ4, SNRPA, HBA1, JARID2, THAP7, LMNB2, DDX49, LGALS1, CEBPB, RECQL4, FEZ2, PRICKLE2, PCM1, ABHD2, VCAN, KIAA0513, ACYP1, CA6, PGM5,
GABRP, FST, CASTOR3P, TBCA, PTPRO, NTRK3, SQLE, KRT83, CCNB1, KRT35, TNFRSF4, NCAPG2, RAB9B, GLA, ESR1, NCOA4, RIOK3, BAMBI, ARFGEF1, TMEM183A, UGGT1, GIT1, USP6, WWOX, CXXC5,
ANLN, FCMR, CACNG4, CNST, XBP1, PCGF3, LRCH3, TUBGCP3, URM1, KCND3, PTTG1, RAN, CAMK2B, SLF2, B3GALNT1, GREB1, FOS, XRCC3, FBXL6, SPATS2L, DUSP4, GPATCH4, TOP2A, MYH2, IL24,
GNRHR, CP, ELOVL2, AMPH, H2AC18, PRSS23, H1-10, SERPIND1, VPS28, FANCI, TPD52L1, KL, C4BPA, NUDT21, VIT, RPL14, CSTF2, CCDC181, CSE1L, MAP6D1, TXNIP, TSLIG2, CD34, DHRS3, B4GALT1,
PKIB, H4C3, RHOBTB3, ANAPC5, ABTB2, HDGF, SLC7A5, MAP3K8, XAF1, KLF6, PLOD2, GNL3L, VMA22, TAF9, MIS12, CENPBD1P, BAG5, PDE4DIP, ATXN7L1, CDH4, ZNF703, CERS6, SLC16A6, ANP32B, OSTC,
PDE4B, RERE, MOCS2, AMFR, DDHD1, GDF15, MSMB, CCN1, SLC39A4, WWC1, TRPS1, ITGA3, EZR, SUGP2, YIF1B, CYP2B6, MYB, GPRC5A, NDUFS6, TMPO, THBS1, IARS1, SSR3, SRSF1, CAND1,
DLG5, NSUN5P2, H4C4, SOS1, SLC24A3, CYRIA, SRSF7, WDR35, SGK3, DSCAM, SEPTIN1, SLC38A12, MRPL20, SLC1A4, ITIH2, UMPS, RIPOR3, TONSL, KRT7, FBP1, NRAS, FXYD5, ZFP36L2, ISYNA1, SEMA4G,
POFUT2, ARHGAP22, AGPS, HDAC4, CYP4B1, PSMD1, DSN1, TIMM17A, FFAR2, CHAF1B, CHPT1, DENND5B, GADD45B, TSEN2, LPCAT1, TUBB, CD300LF, DEF8, P2RX4, TNFSF8, GINS2, B4GALNT4, STARD10, TNC, E2F6,
TUBD1, CCT7, AMMECR1, TMEM160, TUBA4A, ACACB, PTPN18, IGFBP4, ZFHX3, DUSP6, REXO2

Chromatin Immunoprecipitation, PMID 12122114 (1):
- TERT (telomerase reverse transcriptase)

Chromatin Immunoprecipitation, PMID 12446585 (1):
PGR

Chromatin Immunoprecipitation, PMID 14500345 (1):
- CDH1 (cadherin 1)

Chromatin Immunoprecipitation, PMID 15541729 (1):
TFF1

Chromatin Immunoprecipitation, PMID 16608856 (1):
- CCNG2 (cyclin G2)

Chromatin Immunoprecipitation, PMID 16972788 (1):
- CYP1A1 (cytochrome P450 family 1 subfamily A member 1)

Chromatin Immunoprecipitation, PMID 17275994 (1):
BARD1

Chromatin Immunoprecipitation, PMID 18048642 (1):
NRF1

Chromatin Immunoprecipitation, PMID 19117054 (1):
- BTG2 (BTG anti-proliferation factor 2)

Chromatin Immunoprecipitation, PMID 19376833 (10):
NBPF15, PRUNE1, NBPF4, NOTCH2NLA, CAPN2, NR5A2, PBX1, NOTCH2, BCL9, NBPF1

Chromatin Immunoprecipitation, PMID 20034404 (40):
- ADCYAP1 (adenylate cyclase activating polypeptide 1)
- GRIK1 (glutamate ionotropic receptor kainate type subunit 1)
- EDN3 (endothelin 3)
- PWP1 (PWP1 homolog, endonuclein)
- WNT5A (Wnt family member 5A)
- MB (myoglobin)
- CLDN4 (claudin 4)
- CCL11 (C-C motif chemokine ligand 11)
- NID2 (nidogen 2)
- CEACAM3 (CEA cell adhesion molecule 3)
- TRIM16 (tripartite motif containing 16)
- ODF2 (outer dense fiber of sperm tails 2)
- TFAP2C (transcription factor AP-2 gamma)
- APRT (adenine phosphoribosyltransferase)
- ABCB10 (ATP binding cassette subfamily B member 10)
- POFUT1 (protein O-fucosyltransferase 1)
- TIMMDC1 (translocase of inner mitochondrial membrane domain containing 1)
- GSN (gelsolin)
- ARID5B (AT-rich interaction domain 5B)
- ECM1 (extracellular matrix protein 1)
- SEC61B (SEC61 translocon subunit beta)
- TRH (thyrotropin releasing hormone)
- CLASRP (CLK4 associating serine/arginine rich protein)
- XCL2 (X-C motif chemokine ligand 2)
- FOSL1 (FOS like 1, AP-1 transcription factor subunit)
- SPATA2 (spermatogenesis associated 2)
- LGALS8 (galectin 8)
- NEK6 (NIMA related kinase 6)
- CCT6B (chaperonin containing TCP1 subunit 6B)
- FBLN2 (fibulin 2)
- SPARC (secreted protein acidic and cysteine rich)
- RELB (RELB proto-oncogene, NF-kB subunit)
- ITPA (inosine triphosphatase)
- AGL (amylo-alpha-1,6-glucosidase and 4-alpha-glucanotransferase)
- HOXA1 (homeobox A1)
- ITPRID2 (ITPR interacting domain containing 2)
- CCL7 (C-C motif chemokine ligand 7)
- ITGB7 (integrin subunit beta 7)
- CD86 (CD86 molecule)
- SGCB (sarcoglycan beta)

Electrophoretic Mobility Shift Assay, PMID 10828826 (1):
TGFA

Electrophoretic Mobility Shift Assay, PMID 10875244 (1):
- TYMS (thymidylate synthetase)

Electrophoretic Mobility Shift Assay, PMID 10995484 (1):
VEGFA

Electrophoretic Mobility Shift Assay, PMID 11682627 (1):
SERPINB9

Electrophoretic Mobility Shift Assay, PMID 12459033 (1):
TF

Electrophoretic Mobility Shift Assay, PMID 12746293 (1):
CAD

Electrophoretic Mobility Shift Assay, PMID 16574784 (1):
- KDR (kinase insert domain receptor)

Electrophoretic Mobility Shift Assay, PMID 17311863 (1):
- HOXA10 (homeobox A10)

Electrophoretic Mobility Shift Assay, PMID 18022314 (1):
PRL

Electrophoretic Mobility Shift Assay, PMID 18404683 (1):
- CD24 (CD24 molecule)

Electrophoretic Mobility Shift Assay, PMID 20675569 (1):
- CYP2C19 (cytochrome P450 family 2 subfamily C member 19)

Electrophoretic Mobility Shift Assay, PMID 21393444 (1):
POR

Electrophoretic Mobility Shift Assay, PMID 8195246 (1):
- CTSD (cathepsin D)
